A drug

[Properties]
* Formula: C19H29NO. HCl
* Exact mass: 323.2016
* Mol weight: 323.90

[Efficacy]
* Antiparkinsonian, Skeletal muscle relaxant, Muscarinic acetylcholine receptor antagonist

[Pathways of the targets]
* Neuroactive ligand-receptor interaction (hsa04080)
* Cholinergic synapse (hsa04725)

[Class]
* Neuropsychiatric agent
* DG01491  Muscarinic cholinergic receptor antagonist
* DG01745  Anticholinergic antiparkinson agent

Name of this drug: Procyclidine hydrochloride (USP)
KEGG drug D00782
Also called: Kemadrin (TN)

[Classification]
* Anatomical Therapeutic Chemical (ATC) classification > N NERVOUS SYSTEM > N04 ANTI-PARKINSON DRUGS > N04A ANTICHOLINERGIC AGENTS > N04AA Tertiary amines > N04AA04 Procyclidine
* Drug groups > Neuropsychiatric agent > DG01491  Muscarinic cholinergic receptor antagonist > DG01745  Anticholinergic antiparkinson agent > DG00854  Procyclidine
* Target-based classification of drugs > G Protein-coupled receptors > Rhodopsin family > Acetylcholine (muscarinic) > CHRM

[Comment]
* ATC code: N04AA04
* Chemical structure group: DG00854

[Cross-references]
* CAS: 1508-76-5
* PubChem: 7847847
* ChEBI: 8449
* LigandBox: D00782
* J-GLOBAL: J1.590.384H
